Possible Homo sapiens genes, matched automatically to the figure's text: ACTG1, ACTA2, ACTG2, ACTB, ACTC1, ACTA1, TGFB2, TGFB1, TGFB3

Caption: Dynamic enrichment analysis identifies context relevant higher level SCPs emerging from interactions of level-3 SCPs. Three case studies using experimental high throughput datasets from literature were used to demonstrate the ability of the MBC Ontology to identify SCPs relationships that give rise to the whole cell function that was studied in each case. SCP units were generated by merging any two or three level-3 SCPs that were related to each other based on the top 25% predicted SCP relationships and contained at least one experimentally perturbed gene. The merged SCPs were added to the original level-3 SCPs and the experimental data was analyzed for enrichment analysis using the extended set of level-3 SCPs and Fisher’s exact test. All level-3 SCPs (blue rectangles and diamonds) that were among the top 5 predictions (either as a single SCP or as an SCP unit) were connected with each other based on all predicted SCP-SCP relationships (dashed black lines). The largest SCP network was kept and assigned to a context specific higher level SCP (open [unspecified level] or light red [level-2] octagon). Annotated level-1 grandparents (dark red rectangles) and level-2 parents (light red rectangles) were added to demonstrate that the combined level-3 SCPs belong to different SCP families. Arrows connect parent SCPs with their children SCPs. Blue lines encircle level-3 SCPs that were identified as part of a new merged SCP unit. Squares indicate level-1 to level-3 SCPs that were identified by the original taxonomy. Diamonds indicate level-1 to level-3 SCPs that were only identified by the dynamic enrichment approach that enables extension of the original taxonomy. (A) Dynamic enrichment analysis identifies the inferred context relevant higher-level SCP Protein proofreading and degradation as the major disease mechanism that reduces CFTR activity at the plasma membrane in cystic fibrosis. (B) The two major parts of the Secretory pathway were identified as a major requirement for secretion. (C) Transcription associated DNA re-arrangements were identified as a major mechanism by which erlotinib might increase sensitivity of breast cancer cells to doxycyclin. In this case including the top 26% (instead of 25%) predicted SCP relationships increases the size of the SCP-network that is related to the identified whole-cell function (at a 25% threshold the network contained the SCP Focal adhesion organization that was connected to the SCP Thyroid hormone receptor signaling instead of the SCPs Histone methylation and demythelation and Transcription regulation by chromatin remodeling). (D) Cell cortical actin filament dynamics were predicted to be responsible for reduction in colony formation activity of erlotinib treated breast cancer cells. See also Supplementary Fig. D/E, 22 D/E and 23 D/H/I.
Paper: A flexible ontology for inference of emergent whole cell function from relationships between subcellular processes. Jens Hansen, et al. Sci Rep. 2017;7:17689. PMC5735158, Figure 6
Pathway figure: Dynamic enrichment analysis identifies context relevant higher level SCPs emerging from interactions of level-3 SCPs
